MNXR164118: carnosic acid synthase

Reaction: carnosate + 3 an oxidized flavin + 4 H2O = 3 a reduced flavin + 3 O2 + 11-hydroxyferruginol
Not balanced or not checked.
Compounds:
- carnosate (MNXM726161; chebi:138943), C20H27O4, charge -1, SMILES CC(C)C1=CC2=C(C(O)=C1O)[C@@]1(C(=O)[O-])CCCC(C)(C)[C@@H]1CC2
- an oxidized flavin (MNXM729100; chebi:60531), C12H8N4O2*, charge -1, SMILES [*]N1C2=CC(C)=C(C)C=C2N=C2C(=O)[N-]C(=O)N=C21
- H2O (WATER; mnx:WATER), H2O, charge 0, SMILES [H]O[H]
- a reduced flavin (MNXM728238; chebi:62787), C12H11N4O2*, charge 0, SMILES [*]N1C2=CC(C)=C(C)C=C2NC2=C1NC(=O)NC2=O
- O2 (MNXM735438; chebi:15379), O2, charge 0, SMILES O=O
- 11-hydroxyferruginol (MNXM745645; chebi:138942), C20H30O2, charge 0, SMILES CC(C)C1=C(O)C(O)=C2C(=C1)CC[C@H]1C(C)(C)CCC[C@]21C
EC numbers: 1.14.14.61 (carnosic acid synthase)

The same reaction in each source database:
- MetaCyc RXN-18881: 11-hydroxyferruginol + 3 a reduced [NADPH-hemoprotein reductase] + 3 dioxygen => carnosate + 3 an oxidized [NADPH-hemoprotein reductase] + 4 H2O + H+
